RHEA:52692: 3-phenyllactate + NADP(+) = 3-phenylpyruvate + NADPH + H(+)

Left side:
- 3-phenyllactate: CHEBI:8100; formula C9H9O3, charge -1; SMILES O=C([O-])C(O)Cc1ccccc1
- NADP(+) [NADP(3−)]: CHEBI:58349; formula C21H25N7O17P3, charge -3; SMILES NC(=O)c1ccc[n+]([C@@H]2O[C@H](COP(=O)([O-])OP(=O)([O-])OC[C@H]3O[C@@H](n4cnc5c(N)ncnc54)[C@H](OP(=O)([O-])[O-])[C@@H]3O)[C@@H](O)[C@H]2O)c1
Right side:
- 3-phenylpyruvate [keto-phenylpyruvate]: CHEBI:18005; formula C9H7O3, charge -1; SMILES O=C([O-])C(=O)Cc1ccccc1
- NADPH [NADPH(4−)]: CHEBI:57783; formula C21H26N7O17P3, charge -4; SMILES NC(=O)C1=CN([C@@H]2O[C@H](COP(=O)([O-])OP(=O)([O-])OC[C@H]3O[C@@H](n4cnc5c(N)ncnc54)[C@H](OP(=O)([O-])[O-])[C@@H]3O)[C@@H](O)[C@H]2O)C=CC1
- H(+) [hydron]: CHEBI:15378; formula H, charge 1; SMILES [H+]
Reaction SMILES (left to right): O=C([O-])C(O)CC1=CC=CC=C1.NC(=O)C1=CC=C[N+]([C@@H]2O[C@H](COP(=O)([O-])OP(=O)([O-])OC[C@H]3O[C@@H](N4C=NC5=C4N=CN=C5N)[C@H](OP(=O)([O-])[O-])[C@@H]3O)[C@@H](O)[C@H]2O)=C1>>O=C([O-])C(=O)CC1=CC=CC=C1.NC(=O)C1=CN([C@@H]2O[C@H](COP(=O)([O-])OP(=O)([O-])OC[C@H]3O[C@@H](N4C=NC5=C4N=CN=C5N)[C@H](OP(=O)([O-])[O-])[C@@H]3O)[C@@H](O)[C@H]2O)C=CC1.[H+]
Status: approved, chemically balanced.
Gene Ontology function: GO:0047029 (R)-4-hydroxyphenyllactate dehydrogenase (NADP+) activity

Enzymes curated in Swiss-Prot (2 proteins, 2 organisms):
- Escherichia coli (strain K12): hcxB, Hydroxycarboxylate dehydrogenase B (P30178; experimental; PMID:27941785)
- Escherichia coli O157:H7: hcxB, Hydroxycarboxylate dehydrogenase B (P58409; by similarity)

Literature: PMID:27941785
